TAPBP: innate immunity interactions
Curated in InnateDB. Organism: Homo sapiens.

IRF1 interacts with TAPBP (physical association; TAPBP dna). chromatin immunoprecipitation assays, bladder transitional cell carcinoma cell line, PMID 18694960
PRDM1 interacts with TAPBP (physical association; TAPBP dna). chromatin immunoprecipitation assay, B cell, plasmacytoma cell line, PMID 20421211
RELA interacts with TAPBP (physical association; TAPBP dna). chromatin immunoprecipitation assays, bladder transitional cell carcinoma cell line, PMID 18694960
TAPBP interacts with ELAVL1 (physical association; TAPBP rna). anti bait coimmunoprecipitation, epithelial cell, cervical cancer cell line, PMID 19322201